# Taniborbactam (USAN/INN)
KEGG drug D11718

[Properties]
- Formula: C19H28BN3O5
- Exact mass: 389.2122
- Mol weight: 389.26

[Efficacy]
- Antibacterial, beta-Lactamase inhibitor

[Targets]
- serine-beta-lactamases
- metallo-beta-lactamases

[Class]
- Antibacterial
- DG01479  beta-Lactamase inhibitor

[Classification]
- Drug groups > Antibacterial > DG01479  beta-Lactamase inhibitor > DG03088  Taniborbactam

[Comment]
- Treatment of bacterial infection
- Chemical structure group: DG03088

[Cross-references]
- CAS: 1613267-49-4
- PubChem: 405226584
- PDB-CCD: KJK[PDBj]
